A lipid-related gene of Arabidopsis thaliana (LIPID MAPS Proteome Database).

Summary: Lipase active on medium and short chain triacylglycerols, but not on phospho- or galactolipids. Active between pH4 and 7 with an optimum at pH6. Knock-out mutant has not obvious phenotype. Predicted to be extracellular.
Similarity: Belongs to the AB hydrolase superfamily. Lipase family.
GO function: hydrolase activity, acting on ester bonds (IEA)
GO process: lipid catabolic process (IEA)
Domains: Alpha/Beta hydrolase fold; Alpha/beta hydrolase fold-1; Lipase, eukaryotic; Partial AB-hydrolase lipase domain

Together, these records describe LIP1, triacylglycerol lipase 1 (Arabidopsis thaliana).